L-arginine degradation via AST pathway in Escherichia coli O127:H6 (strain E2348/69 / EPEC)

Class: Amino-acid degradation

Sub-pathway: L-glutamate and succinate from L-arginine
Step 1 of 5: Arginine N-succinyltransferase, gene astA (E2348C_1875), UniProt B7USC8, EC 2.3.1.109
  succinyl-CoA + L-arginine = N(2)-succinyl-L-arginine + CoA + H(+) [RHEA:15185]
  Evidence for the pathway: by sequence model
Step 2 of 5: N-succinylarginine dihydrolase, gene astB (E2348C_1873), UniProt B7USC6, EC 3.5.3.23
  N(2)-succinyl-L-arginine + 2 H2O + 2 H(+) = N(2)-succinyl-L-ornithine + 2 NH4(+) + CO2 [RHEA:19533]
  Evidence for the pathway: by sequence model
Step 3 of 5: Succinylornithine transaminase, gene astC (E2348C_1876), UniProt B7USC9, EC 2.6.1.81
  N(2)-succinyl-L-ornithine + 2-oxoglutarate = N-succinyl-L-glutamate 5-semialdehyde + L-glutamate [RHEA:16953]
  Cofactors: pyridoxal 5'-phosphate
  Evidence for the pathway: by sequence model
Step 4 of 5: N-succinylglutamate 5-semialdehyde dehydrogenase, gene astD (E2348C_1874), UniProt B7USC7, EC 1.2.1.71
  N-succinyl-L-glutamate 5-semialdehyde + NAD(+) + H2O = N-succinyl-L-glutamate + NADH + 2 H(+) [RHEA:10812]
  Evidence for the pathway: by sequence model
Step 5 of 5: Succinylglutamate desuccinylase, gene astE (E2348C_1872), UniProt B7USC5, EC 3.5.1.96
  N-succinyl-L-glutamate + H2O = L-glutamate + succinate [RHEA:15169]
  Cofactors: Zn(2+)
  Function: Transforms N(2)-succinylglutamate into succinate and glutamate.
  Evidence for the pathway: by sequence model
